volemitol (Homo sapiens): relations recorded in Recon X
Pathway Commons derived these pairs by rule from the database's reactions. Any PMIDs belong to those reactions, and may not test the pair.

volemitol is used to produce adenosine 5'-monophosphate [PMID 15060085].
volemitol reacts with coenzyme A(4-) [PMID 15060085].